Caption: Regulatory network schematic diagram of SP_2854. The schematic diagram showed that SP_2854 can regulate the glucose metabolism and the bus cluster expression to promote butenyl-spinosyn biosynthesis in S. pogona. Red arrow: the pathway was enhanced; Cyan arrow: the regulatory effect of SP_2854
Paper: A TetR family transcriptional regulator, SP_2854 can affect the butenyl-spinosyn biosynthesis by regulating glucose metabolism in Saccharopolyspora pogona. Jie Rang, et al. Microb Cell Fact. 2022;21:83. PMC9107242, F9
Pathway figure: TetR family transcriptional regulator, SP_2854 can affect the butenyl-spinosyn biosynthesis by regulating glucose metabolism in Saccharopolyspora pogona
